RASSF5: pathway-derived functional interactions
Reactome functional interaction network. Organism: Homo sapiens.

RASSF5 is functionally linked, without direction, to [same complex, shared input] RAP1A.